Fatty acid biosynthesis in Bartonella quintana (strain Toulouse) (Rochalimaea quintana)

Class: Lipid metabolism

Member: Acyl carrier protein, gene acpP (BQ04540), UniProt Q6G056
  Location: Cytoplasm
  Function: Carrier of the growing fatty acid chain in fatty acid biosynthesis.
  Evidence for the pathway: by sequence model
Member: Beta-ketoacyl-[acyl-carrier-protein] synthase III, gene fabH (BQ05480), UniProt Q6G000, EC 2.3.1.180
  malonyl-[ACP] + acetyl-CoA + H(+) = 3-oxobutanoyl-[ACP] + CO2 + CoA [RHEA:12080]
  Location: Cytoplasm
  Evidence for the pathway: by sequence model
